BioModels BIOMD0000000064: Teusink2000_Glycolysis

Organism: Saccharomyces cerevisiae
Publication: PMID 10951190
Annotated as: KEGG sce00010, GO:0006096, Reactome REACT_723

Can yeast glycolysis be understood in terms of in vitro kinetics of the constituent enzymes? Testing biochemistry.
Teusink,B et al.: Eur J Biochem 2000 Sep;267(17):5313-29.
The model reproduces the steady-state fluxes and metabolite concentrations of the branched model as given in Table 4 of the paper. It is derived from the model on JWS online, but has the ATP consumption in the succinate branch with the same stoichiometrie as in the publication. The model was successfully tested on copasi v.4.4(build 26).
For Vmax values, please note that there is a conversion factor of approx. 270 to convert from U/mg-protein as shown in Table 1 of the paper to mmol/(min*L_cytosol). The equilibrium constant for the ADH reaction in the paper is given for the reverse reaction (Keq = 1.45*10 4 ). The value used in this model is for the forward reaction: 1/Keq = 6.9*10 -5 .
Vmax parameters values used (in [mM/min] except VmGLT):
VmGLT
97.264 mmol/min
VmGLK
226.45
VmPGI
339.667
VmPFK
182.903
VmALD
322.258
VmGAPDH_f
1184.52
VmGAPDH_r
6549.68
VmPGK
1306.45
VmPGM
2525.81
VmENO
365.806
VmPYK
1088.71
VmPDC
174.194
VmG3PDH
70.15
The result of the G6P steady state concentration (marked in red) differs slightly from the one given in table 4. of the publication
Results for steady state:
orig. article this model
Fluxes[mM/min]
Glucose 88 88
Ethanol 129 129
Glycogen 6 6
Trehalose 4.8 4.8 (G6P flux through trehalose branch)
Glycerol 18.2 18.2
Succinate 3.6 3.6
Conc.[mM]
G6P 1.07 1.03
F6P 0.11 0.11
F1,6P 0.6 0.6
DHAP 0.74 0.74
3PGA 0.36 0.36
2PGA 0.04 0.04
PEP 0.07 0.07
PYR 8.52 8.52
AcAld 0.17 0.17
ATP 2.51 2.51
ADP 1.29 1.29
AMP 0.3 0.3
NAD 1.55 1.55
NADH 0.04 0.04
Authors of the publication also mentioned a few misprints in the original article:
in the kinetic law for ADH :
the species a should denote NAD and b Ethanol
the last term in the equation should read bpq /( K ib K iq K p )
in the kinetic law for PFK :
R = 1 + λ 1 + λ 2 + g r λ 1 λ 2
equation L should read: L = L0*(..) 2 *(..) 2 *(..) 2 not L = L0*(..) 2 *(..) 2 *(..)
To make the model easier to curate, the species ATP , ADP and AMP were added. These are calculated via assignment rules from the active phosphate species, P , and the sum of all AXP , SUM_P .

Compartments: extracellular (size 1) GO:0005576; cytosol (size 1) GO:0005829

Species
- Glucose in Cytosol: symbol GLCi; in cytosol; initial 0.087; CHEBI:17234; KEGG C00293
- Glucose 6 Phosphate: symbol G6P; in cytosol; initial 2.45; CHEBI:17665; KEGG C00668
- Fructose 6 Phosphate: symbol F6P; in cytosol; initial 0.62; CHEBI:15946; KEGG C05345
- Fructose-1,6 bisphosphate: symbol F16P; in cytosol; initial 5.51; CHEBI:16905; KEGG C00354
- Triose-phosphate: symbol TRIO; in cytosol; initial 0.96; CHEBI:16108; CHEBI:29052; KEGG C00118; KEGG C00111
- 1,3-bisphosphoglycerate: symbol BPG; in cytosol; initial 0; CHEBI:16001; KEGG C00236
- 3-phosphoglycerate: symbol P3G; in cytosol; initial 0.9; CHEBI:17794; KEGG C00197
- 2-phosphoglycerate: symbol P2G; in cytosol; initial 0.12; CHEBI:17835; KEGG C00631
- Phosphoenolpyruvate: symbol PEP; in cytosol; initial 0.07; KEGG C00074; CHEBI:18021
- Pyruvate: symbol PYR; in cytosol; initial 1.85; CHEBI:15361; KEGG C00022; CHEBI:32816
- Acetaldehyde: symbol ACE; in cytosol; initial 0.17; CHEBI:15343; KEGG C00084
- High energy phosphates: symbol P; in cytosol; initial 6.31; KEGG C00008; KEGG C00002; CHEBI:16761; CHEBI:15422
- NAD: in cytosol; initial 1.2; CHEBI:15846; KEGG C00003
- NADH: in cytosol; initial 0.39; CHEBI:16908; KEGG C00004
- Glycogen: symbol Glyc; in cytosol; initial 0; fixed; CHEBI:28087; KEGG C00182
- Trehalose: symbol Trh; in cytosol; initial 0; fixed; CHEBI:27082; KEGG C01083
- CO2: in cytosol; initial 1; fixed; CHEBI:16526; KEGG C00011
- Succinate: symbol SUCC; in cytosol; initial 0; fixed; CHEBI:30031
- Extracellular Glucose: symbol GLCo; in extracellular; initial 50; fixed; CHEBI:17234; KEGG C00293
- Ethanol: symbol ETOH; in cytosol; initial 50; fixed; CHEBI:16236; KEGG C00469
- Glycerol: symbol GLY; in cytosol; initial 0.15; fixed; CHEBI:17754; KEGG C00116
- ATP concentration: symbol ATP; in cytosol; CHEBI:15422; KEGG C00002
- ADP concentration: symbol ADP; in cytosol; CHEBI:16761; KEGG C00008
- AMP concentration: symbol AMP; in cytosol; CHEBI:16027; KEGG C00020
- sum of AXP conc: symbol SUM_P; in cytosol; initial 4.1; fixed; CHEBI:15422; CHEBI:16761; CHEBI:16027; KEGG C00002; KEGG C00008; KEGG C00020
- F2,6P: symbol F26BP; in cytosol; initial 0.02; fixed; CHEBI:28602; KEGG C00665

Reactions
1. Hexokinase: Glucose in Cytosol + High energy phosphates <=> Glucose 6 Phosphate
   modifiers: ATP concentration (raises the rate), ADP concentration (lowers the rate)
   rate = cytosol * VmGLK / (KmGLKGLCi * KmGLKATP) * (GLCi * ATP - G6P * ADP / KeqGLK) / ((1 + GLCi / KmGLKGLCi + G6P / KmGLKG6P) * (1 + ATP / KmGLKATP + ADP / KmGLKADP))
   with VmGLK = 226.452 mMpermin, KmGLKGLCi = 0.08 mM, KmGLKATP = 0.15 mM, KeqGLK = 3800, KmGLKG6P = 30 mM, KmGLKADP = 0.23 mM
   EC 2.7.1.2, KEGG R00299, Reactome REACT_1318
2. Glucose-6-phosphate isomerase: Glucose 6 Phosphate <=> Fructose 6 Phosphate
   rate = cytosol * VmPGI_2 / KmPGIG6P_2 * (G6P - F6P / KeqPGI_2) / (1 + G6P / KmPGIG6P_2 + F6P / KmPGIF6P_2)
   with VmPGI_2 = 339.677 mMpermin, KmPGIG6P_2 = 1.4 mM, KeqPGI_2 = 0.314, KmPGIF6P_2 = 0.3 mM
   EC 5.3.1.9, KEGG R00771, Reactome REACT_116
3. Glycogen synthesis: Glucose 6 Phosphate + High energy phosphates => Glycogen
   rate = cytosol * KGLYCOGEN_3
   with KGLYCOGEN_3 = 6 mMpermin
   GO:0005978, Reactome REACT_1736
4. Trehalose 6-phosphate synthase: 2 Glucose 6 Phosphate + High energy phosphates => Trehalose
   rate = cytosol * KTREHALOSE
   with KTREHALOSE = 2.4 mMpermin
   GO:0005992
5. Phosphofructokinase: Fructose 6 Phosphate + High energy phosphates => Fructose-1,6 bisphosphate
   modifiers: AMP concentration (raises the rate), ATP concentration (raises the rate), F2,6P (raises the rate)
   rate = cytosol * VmPFK * gR * F6P / KmPFKF6P * ATP / KmPFKATP * R_PFK(KmPFKF6P, KmPFKATP, gR, ATP, F6P) / (R_PFK(KmPFKF6P, KmPFKATP, gR, ATP, F6P)^2 + L_PFK(Lzero, CiPFKATP, KiPFKATP, CPFKAMP, KPFKAMP, CPFKF26BP, KPFKF26BP, CPFKF16BP, KPFKF16BP, ATP, AMP, F16P, F26BP) * T_PFK(CPFKATP, KmPFKATP, ATP)^2)
   with VmPFK = 182.903 mMpermin
   EC 2.7.1.11, KEGG R00756, Reactome REACT_736
6. Aldolase: Fructose-1,6 bisphosphate <=> 2 Triose-phosphate
   rate = cytosol * VmALD / KmALDF16P * (F16P - KeqTPI / (1 + KeqTPI) * TRIO * 1 / (1 + KeqTPI) * TRIO / KeqALD) / (1 + F16P / KmALDF16P + KeqTPI / (1 + KeqTPI) * TRIO / KmALDGAP + 1 / (1 + KeqTPI) * TRIO / KmALDDHAP + KeqTPI / (1 + KeqTPI) * TRIO * 1 / (1 + KeqTPI) * TRIO / (KmALDGAP * KmALDDHAP) + F16P * KeqTPI / (1 + KeqTPI) * TRIO / (KmALDGAPi * KmALDF16P))
   with VmALD = 322.258 mMpermin, KmALDF16P = 0.3 mM, KeqALD = 0.069, KmALDGAP = 2 mM, KmALDDHAP = 2.4 mM, KmALDGAPi = 10 mM
   EC 4.1.2.13, KEGG R01070, Reactome REACT_1602
7. Glyceraldehyde 3-phosphate dehydrogenase: Triose-phosphate + NAD <=> 1,3-bisphosphoglycerate + NADH
   rate = cytosol * (VmGAPDHf * KeqTPI / (1 + KeqTPI) * TRIO * NAD / (KmGAPDHGAP * KmGAPDHNAD) - VmGAPDHr * BPG * NADH / (KmGAPDHBPG * KmGAPDHNADH)) / ((1 + KeqTPI / (1 + KeqTPI) * TRIO / KmGAPDHGAP + BPG / KmGAPDHBPG) * (1 + NAD / KmGAPDHNAD + NADH / KmGAPDHNADH))
   with VmGAPDHf = 1184.52 mMpermin, KmGAPDHGAP = 0.21 mM, KmGAPDHNAD = 0.09 mM, VmGAPDHr = 6549.8 mMpermin, KmGAPDHBPG = 0.0098 mM, KmGAPDHNADH = 0.06 mM
   EC 1.2.1.12, KEGG R01061, Reactome REACT_1847
8. Phosphoglycerate kinase: 1,3-bisphosphoglycerate <=> 3-phosphoglycerate + High energy phosphates
   modifiers: ATP concentration (lowers the rate), ADP concentration (raises the rate)
   rate = cytosol * VmPGK / (KmPGKP3G * KmPGKATP) * (KeqPGK * BPG * ADP - P3G * ATP) / ((1 + BPG / KmPGKBPG + P3G / KmPGKP3G) * (1 + ATP / KmPGKATP + ADP / KmPGKADP))
   with VmPGK = 1306.45 mMpermin, KmPGKP3G = 0.53 mM, KmPGKATP = 0.3 mM, KeqPGK = 3200, KmPGKBPG = 0.003 mM, KmPGKADP = 0.2 mM
   EC 2.7.2.3, KEGG R01512, Reactome REACT_1771
9. Phosphoglycerate mutase: 3-phosphoglycerate <=> 2-phosphoglycerate
   rate = cytosol * VmPGM / KmPGMP3G * (P3G - P2G / KeqPGM) / (1 + P3G / KmPGMP3G + P2G / KmPGMP2G)
   with VmPGM = 2525.81 mMpermin, KmPGMP3G = 1.2 mM, KeqPGM = 0.19, KmPGMP2G = 0.08 mM
   EC 5.4.2.1, KEGG R01518, Reactome REACT_576
10. Enolase: 2-phosphoglycerate <=> Phosphoenolpyruvate
   rate = cytosol * VmENO / KmENOP2G * (P2G - PEP / KeqENO) / (1 + P2G / KmENOP2G + PEP / KmENOPEP)
   with VmENO = 365.806 mMpermin, KmENOP2G = 0.04 mM, KeqENO = 6.7, KmENOPEP = 0.5 mM
   EC 4.2.1.11, KEGG R00658, Reactome REACT_1400
11. Pyruvate kinase: Phosphoenolpyruvate <=> Pyruvate + High energy phosphates
   modifiers: ATP concentration (lowers the rate), ADP concentration (raises the rate)
   rate = cytosol * VmPYK / (KmPYKPEP * KmPYKADP) * (PEP * ADP - PYR * ATP / KeqPYK) / ((1 + PEP / KmPYKPEP + PYR / KmPYKPYR) * (1 + ATP / KmPYKATP + ADP / KmPYKADP))
   with VmPYK = 1088.71 mMpermin, KmPYKPEP = 0.14 mM, KmPYKADP = 0.53 mM, KeqPYK = 6500, KmPYKPYR = 21 mM, KmPYKATP = 1.5 mM
   EC 2.7.1.40, KEGG R00200, Reactome REACT_1911
12. Pyruvate decarboxylase: Pyruvate => Acetaldehyde + CO2
   rate = cytosol * VmPDC * PYR^nPDC / KmPDCPYR^nPDC / (1 + PYR^nPDC / KmPDCPYR^nPDC)
   with VmPDC = 174.194 mMpermin, nPDC = 1.9, KmPDCPYR = 4.33 mM
   EC 4.1.1.1, KEGG R00224
13. Succinate synthesis: 2 Acetaldehyde + 3 NAD + 4 High energy phosphates => 3 NADH + Succinate
   rate = cytosol * KSUCC * ACE
   with KSUCC = 21.4
   GO:0006105
14. Glucose transport: Extracellular Glucose <=> Glucose in Cytosol
   rate = VmGLT / KmGLTGLCo * (GLCo - GLCi / KeqGLT) / (1 + GLCo / KmGLTGLCo + GLCi / KmGLTGLCi + 0.91 * GLCo * GLCi / (KmGLTGLCo * KmGLTGLCi))
   with VmGLT = 97.264 mmolepermin, KmGLTGLCo = 1.1918 mM, KeqGLT = 1 mM, KmGLTGLCi = 1.1918 mM
   GO:0046323, Reactome REACT_2092
15. Alcohol dehydrogenase: Acetaldehyde + NADH <=> NAD + Ethanol
   rate = (-cytosol) * VmADH / (KiADHNAD * KmADHETOH) * (NAD * ETOH - NADH * ACE / KeqADH) / (1 + NAD / KiADHNAD + KmADHNAD * ETOH / (KiADHNAD * KmADHETOH) + KmADHNADH * ACE / (KiADHNADH * KmADHACE) + NADH / KiADHNADH + NAD * ETOH / (KiADHNAD * KmADHETOH) + KmADHNADH * NAD * ACE / (KiADHNAD * KiADHNADH * KmADHACE) + KmADHNAD * ETOH * NADH / (KiADHNAD * KmADHETOH * KiADHNADH) + NADH * ACE / (KiADHNADH * KmADHACE) + NAD * ETOH * ACE / (KiADHNAD * KmADHETOH * KiADHACE) + ETOH * NADH * ACE / (KiADHETOH * KiADHNADH * KmADHACE))
   with VmADH = 810 mMpermin, KiADHNAD = 0.92 mM, KmADHETOH = 17 mM, KeqADH = 6.9e-05, KmADHNAD = 0.17 mM, KmADHNADH = 0.11 mM, KiADHNADH = 0.031 mM, KmADHACE = 1.11 mM, KiADHACE = 1.1 mM, KiADHETOH = 90 mM
   Reactome REACT_799, EC 1.1.1.2, KEGG R00746
16. Glycerol 3-phosphate dehydrogenase: Triose-phosphate + NADH => NAD + Glycerol
   rate = cytosol * VmG3PDH / (KmG3PDHDHAP * KmG3PDHNADH) * (1 / (1 + KeqTPI) * TRIO * NADH - GLY * NAD / KeqG3PDH) / ((1 + 1 / (1 + KeqTPI) * TRIO / KmG3PDHDHAP + GLY / KmG3PDHGLY) * (1 + NADH / KmG3PDHNADH + NAD / KmG3PDHNAD))
   with VmG3PDH = 70.15 mMpermin, KmG3PDHDHAP = 0.4 mM, KmG3PDHNADH = 0.023 mM, KeqG3PDH = 4300, KmG3PDHGLY = 1 mM, KmG3PDHNAD = 0.93 mM
   EC 1.1.1.8
17. ATPase activity: High energy phosphates => (nothing)
   modifier: ATP concentration (raises the rate)
   rate = cytosol * KATPASE * ATP
   with KATPASE = 33.7 permin
   EC 3.6.1.3, GO:0016887

Rules and equations
- ADP = (SUM_P - (P^2 * (1 - 4 * KeqAK) + 2 * SUM_P * P * (4 * KeqAK - 1) + SUM_P^2)^0.5) / (1 - 4 * KeqAK)
- ATP = (P - ADP) / 2
- AMP = SUM_P - ATP - ADP

Functions
- L_PFK(L, CiATP, KiATP, CAMP, KAMP, CF26BP, KF26BP, CF16BP, KF16BP, AT, AM, F16, F26) = L * ((1 + CiATP * AT / KiATP) / (1 + AT / KiATP))^2 * ((1 + CAMP * AM / KAMP) / (1 + AM / KAMP))^2 * ((1 + CF26BP * F26 / KF26BP + CF16BP * F16 / KF16BP) / (1 + F26 / KF26BP + F16 / KF16BP))^2
- R_PFK(KmF6P, KmATP, g, AT, F6) = 1 + F6 / KmF6P + AT / KmATP + g * F6 / KmF6P * AT / KmATP
- T_PFK(CATP, KmATP, AT) = 1 + CATP * AT / KmATP

Parameters
gR = 5.12; KmPFKF6P = 0.1 mM; KmPFKATP = 0.71 mM; Lzero = 0.66; CiPFKATP = 100; KiPFKATP = 0.65 mM; CPFKAMP = 0.0845; KPFKAMP = 0.0995 mM; CPFKF26BP = 0.0174; KPFKF26BP = 0.000682 mM; CPFKF16BP = 0.397; KPFKF16BP = 0.111 mM
CPFKATP = 3; KeqAK (AK eq constant) = 0.45; KeqTPI (TPI eq constant) = 0.045